Lyrm2 (MGI:MGI:1917573)
GO-CAM causal activity model. Organism: Mus musculus.

Annotated activities:
- Lyrm2 has no recorded molecular function [no data found: GO_REF:0000015]
- Lyrm2 has no recorded biological process [no data found: GO_REF:0000015]
Other statements:
- Lyrm2 (located in mitochondrion) [high throughput direct assay: PMID 18614015]